# Rps6ka5 (ribosomal protein S6 kinase A5)

Organism: Mus musculus
Source: PhosphoSitePlus kinase-substrate dataset
Notation: residue and position, then seven residues on each side, with modifiable residues in lower case

Substrates (14):
- Atxn1 (ataxin 1): S751 ATRKRRWsAPETRKL (in vivo and in vitro)
- Bad (BCL2-associated agonist of cell death): S112 ETRsRHssyPAGtEE in Bcl-2_BAD (in vivo and in vitro); S155 GRELRRMsDEFEGsF in Bcl-2_BAD (in vitro, human kinase)
- Creb1 (cAMP responsive element binding protein 1): S119 EILsRRPsyRkILND in pKID (in vivo, human kinase)
- Eif4ebp1 (eukaryotic translation initiation factor 4E binding protein 1): S64 FLMECRNsPVAKtPP in eIF_4EBP (in vivo and in vitro, human kinase); T36 PPGDysttPGGtLFs in eIF_4EBP (in vivo, human kinase)
- H2ac4 (H2A clustered histone 4): S1 _______sGRGkQGG in Histone (in vitro, human kinase)
- H3c1 (H3 clustered histone 1): S10 tkQTARkstGGkAPr in Histone (in vivo and in vitro); S28 ATkAArksAPATGGV in Histone (in vivo and in vitro); S10 tkQTARkstGGkAPr in Histone (in vivo, human kinase); S28 ATkAArksAPATGGV in Histone (in vivo, human kinase)
- H3f3b (H3.3 histone B): S10 tKQTARksTGGkAPR in Histone (in vitro)
- Hmgn1 (high mobility group nucleosomal binding domain 1): S20 kAEPKRRsARLsAkP in HMG14_17 (in vitro); S7 _MPKRKVsADGAAkA in HMG14_17 (in vitro); S24 KRRsARLsAkPAPAk in HMG14_17 (in vitro)
- Nr4a1 (nuclear receptor subfamily 4, group A, member 1): S354 GRRGRLPsKPKQPPD (in vitro, human kinase)
- Pla2g4a (phospholipase A2, group IVA (cytosolic, calcium-dependent)): S726 RQNPsRCsVsLsNVE (in vitro)
- Rela (Rela proto-oncogene, NFKB subunit): S276 SMQLRRPsDRELSEP in RHD_dimer (in vivo); S276 SMQLRRPsDRELSEP in RHD_dimer (in vitro, human kinase)
- Stat3 (signal transducer and activator of transcription 3): S727 NtIDLPMsPRTLDSL (in vivo and in vitro)
- Stk11 (serine/threonine kinase 11): S431 sNKIRRLsACKQQ__ (in vitro)
- Trim28 (tripartite motif-containing 28): S473 SGMkRsRsGEGEVSG (in vivo and in vitro, human kinase)
